Arginine and proline metabolism in an organism that the file does not name
Subsystem of OptFlux repository model iLB1027, a genome-scale metabolic model of an organism that the file does not name. It holds 11 reactions and 12 genes.
The model file names no subsystems; reactions are grouped by the subsystem or pathway that their identifiers have in BiGG, VMH, KEGG or MetaCyc, so a group may be only a fragment of its pathway.

1. Arginine decarboxylase (ARGDC_c), EC 4.1.1.19
   H+ + L-Arginine => CO2 + Agmatine  (cytoplasm)
   Genes: G_304059

2. S-methyl-5-thioribose kinase (MTRK_c), EC 2.7.1.100
   ATP + 5-Methylthio-D-ribose => ADP + H+ + S-Methyl-5-thio-5-deoxy-D-ribose 1-phosphate  (cytoplasm)
   Genes: G_301199

3. S-methyl-5-thioribose-1-phosphate isomerase (MTRI_c), EC 5.3.1.23
   S-Methyl-5-thio-5-deoxy-D-ribose 1-phosphate => S-Methyl-5-thio-D-ribulose 1-phosphate  (cytoplasm)
   Genes: G_301199

4. 5-Methylthio-5-deoxy-D-ribulose 1-phosphate dehydratase (MDRPD_c), EC 4.2.1.109
   S-Methyl-5-thio-D-ribulose 1-phosphate => H2O + 2,3-Diketo-5-methylthiopentyl-1-phosphate  (cytoplasm)
   Genes: G_311347

5. Agmatinase (AGMT_m), EC 3.5.3.11
   H2O + Agmatine => Putrescine + Urea  (mitochondrion)
   Genes: G_307317

6. Ornithine decarboxylase (ORNDC_c), EC 4.1.1.17
   H+ + Ornithine => CO2 + Putrescine  (cytoplasm)
   Genes: G_305645 or G_300045

7. S-adenosylmethioninamine:putrescine 3-aminopropyltransferase (SPMS_c), EC 2.5.1.16
   S-Adenosylmethioninamine + Putrescine => H+ + 5'-Methylthioadenosine + Spermidine  (cytoplasm)
   Genes: G_308399 or G_309404

8. argininosuccinate synthase (ARGSS_c), EC 6.3.4.5
   L-Citrulline + ATP + L-Aspartate => H+ + AMP + Diphosphate + N-(L-Arginino)succinate  (cytoplasm)
   Genes: G_302227

9. Adenosylmethionine decarboxylase (ADMDC_c), EC 4.1.1.50
   H+ + S-Adenosyl-L-methionine => CO2 + S-Adenosylmethioninamine  (cytoplasm)
   Genes: G_302845

10. pyrroline-5-carboxylate reductase (P5CR_c), EC 1.5.1.2
   2 H+ + (S)-1-Pyrroline-5-carboxylate + NADPH => NADP+ + L-Proline  (cytoplasm)
   Genes: G_311399

11. pyrroline-5-carboxylate reductase (P5CR_m), EC 1.5.1.2
   NADPH + (S)-1-Pyrroline-5-carboxylate + 2 H+ => NADP+ + L-Proline  (mitochondrion)
   Genes: G_307276

Genes: G_311347, G_308399, G_309404, G_304059, G_301199, G_307317, G_305645, G_300045, G_302227, G_302845, G_311399, G_307276